vorozole
Coturnix japonica, Comparative Toxicogenomics Database, MeSH C060523

Vorozole results in decreased activity of protein:
- CYP19A1 (PMID 15518995)
